TMEM98: innate immunity interactions
Curated in InnateDB. Organism: Homo sapiens.

TMEM98 interacts with EGR1 (physical association; TMEM98 dna). chromatin immunoprecipitation assay, prostate cancer cell line, PMID 19032775